# IL2RB-JAK1 complex

Organism: Homo sapiens
Source: CORUM
Cell line: human NK-like cell line YT, NK3.3 cells, COS-7 cells transfected with human Jak3
Purification: coimmunoprecipitation
Reference: PMID 7973658

Janus kinase (JAK) is a family of cytoplasmic non-receptor tyrosine kinases that includes four members, namely JAK1, JAK2, JAK3, and TYK2. The JAKs transduce cytokine signaling through the JAK-STAT pathway, which regulates the transcription of several genes involved in inflammatory, immune, and cancer conditions (PMID: 35631587). Two Janus family protein tyrosine kinases (PTKs), Jak1 and Jak3, were shown to associate with IL2RB and IL2RG, respectively, and their PTK activities are increased after IL-2 stimulation. It is likely that Jak3 has to be brought into proximity to Jak1 for its phosphorylation and activation and that this event is mediated by the ligand-induced heterodimerization of IL2RB and IL2RG chains. These findings suggest the obligatory role of Jak3 in Jak1 activation (PMID: 7568005).

Subunits (2):
- IL2RB (interleukin 2 receptor subunit beta): Interleukin-2 receptor subunit beta
- JAK1 (Janus kinase 1): Tyrosine-protein kinase JAK1

Functions: interleukin-2 receptor binding; protein phosphorylation; cytokine-mediated signaling pathway; activation of Janus kinase activity; protein tyrosine kinase binding
